# Propofol
Organism: Homo sapiens

Receptors in cell-cell communication lists:
SCN2A (Sodium channel protein type 2 subunit alpha): listed by MetaLinksDB; metabolite inhibition; score 800
SCN4A (Sodium channel protein type 4 subunit alpha): listed by MetaLinksDB; metabolite inhibition; score 800